OptFlux repository model iMA871: Benzonitrile degradation
Organism: an organism that the file does not name
2 reactions and 16 genes.

reaction | equation | compartment | EC | gene rule | PMID
benzoate 4-monooxygenase (benzoate-para-hydroxylase A, bphA) | Oxygen_O2 + Benzoic acid + NADPH_C21H30N7O17P3 → H2O_H2O + NADP(+)_C21H28N7O17P3 + 4-hydroxybenzoic acid | cytoplasm | 1.14.13.12 | ((((((g37516 or g172555) or g171519) or g51444) or g175996) or g43449) or g212597) or g42416 | -
benzonitrilase | 2 H2O_H2O + Benzonitrile_C7H5N ⇌ NH3_H3N + Benzoic acid | cytoplasm | 3.5.5.1 | ((((((g41410 or g35944) or g170270) or g175987) or g52578) or g141873) or g40928) or g211815 | -

Genes: g37516, g172555, g171519, g51444, g175996, g43449, g212597, g42416, g41410, g35944, g170270, g175987, g52578, g141873, g40928, g211815